epg5 (ZFIN:ZDB-GENE-070705-307)
Organism: Danio rerio
Type: Gene Ontology causal activity model

Annotated activities:
- epg5 acts causally upstream of or within autophagosome-lysosome fusion [PMID 30806141]
- epg5 acts causally upstream of or within intestinal epithelial cell development [PMID 30806141]
- epg5 acts causally upstream of or within intestinal stem cell homeostasis [PMID 30806141]